GYY 4137
Homo sapiens, Comparative Toxicogenomics Database, MeSH C529376

GYY 4137 results in decreased expression of protein:
- BCL2, CFLAR, RELA, XIAP (PMID 25205294)
- SOX2 (PMID 33751676)

GYY 4137 results in decreased phosphorylation of protein:
- MAPK1, MAPK3 (PMID 25205294)

Interactions in context:
- [GYY 4137 results in increased abundance of Hydrogen Sulfide] inhibits the reaction [Hydrogen Peroxide results in increased cleavage of CASP3 protein] (PMID 26422756)
- [GYY 4137 results in increased abundance of Hydrogen Sulfide] inhibits the reaction [Hydrogen Peroxide results in decreased expression of IDH2 protein] (PMID 26422756)
- SIRT3 protein affects the reaction [[GYY 4137 results in increased abundance of Hydrogen Sulfide] inhibits the reaction [Hydrogen Peroxide results in decreased expression of IDH2 protein]] (PMID 26422756)
- [GYY 4137 results in increased abundance of Hydrogen Sulfide] inhibits the reaction [Hydrogen Peroxide results in decreased phosphorylation of MAPK1 protein] (PMID 26422756)
- [GYY 4137 results in increased abundance of Hydrogen Sulfide] inhibits the reaction [Hydrogen Peroxide results in decreased phosphorylation of MAPK3 protein] (PMID 26422756)
- Curcumin inhibits the reaction [[GYY 4137 results in increased abundance of Hydrogen Sulfide] inhibits the reaction [Hydrogen Peroxide results in decreased expression of SIRT3 mRNA]] (PMID 26422756)
- [GYY 4137 results in increased abundance of Hydrogen Sulfide] inhibits the reaction [Hydrogen Peroxide results in decreased expression of SIRT3 mRNA] (PMID 26422756)
- [GYY 4137 results in increased abundance of Hydrogen Sulfide] inhibits the reaction [Hydrogen Peroxide results in decreased expression of SIRT3 protein] (PMID 26422756)
- SIRT3 protein affects the reaction [[GYY 4137 results in increased abundance of Hydrogen Sulfide] inhibits the reaction [Hydrogen Peroxide results in decreased expression of SOD2 protein]] (PMID 26422756)
- SR 11302 inhibits the reaction [[GYY 4137 results in increased abundance of Hydrogen Sulfide] inhibits the reaction [Hydrogen Peroxide results in decreased expression of SIRT3 mRNA]] (PMID 26422756)
- [GYY 4137 results in increased abundance of Hydrogen Sulfide] inhibits the reaction [Hydrogen Peroxide results in decreased expression of SOD2 protein] (PMID 26422756)

Effects on cell and tissue processes:
- GYY 4137 results in decreased activation of protein kinase B activity, in Melanocytes, Cell Line, Tumor (PMID 25205294)
- [GYY 4137 results in increased abundance of Hydrogen Sulfide] inhibits the reaction [Hydrogen Peroxide results in increased apoptotic process], in Endothelial Cells, Cell Line (PMID 26422756)
- SIRT3 protein affects the reaction [[GYY 4137 results in increased abundance of Hydrogen Sulfide] inhibits the reaction [Hydrogen Peroxide results in increased apoptotic process]], in Endothelial Cells, Cell Line (PMID 26422756)
- [GYY 4137 results in increased abundance of Hydrogen Sulfide] inhibits the reaction [Hydrogen Peroxide results in decreased cellular metabolic process], in Endothelial Cells, Cell Line (PMID 26422756)
- [GYY 4137 results in increased abundance of Hydrogen Sulfide] inhibits the reaction [Hydrogen Peroxide affects cellular respiration], in Endothelial Cells, Cell Line, Mitochondria (PMID 26422756)
- [GYY 4137 results in increased abundance of Hydrogen Sulfide] inhibits the reaction [[Hydrogen Peroxide affects nitric oxide metabolic process] which results in decreased abundance of Nitric Oxide], in Endothelial Cells, Cell Line (PMID 26422756)
- GYY 4137 results in increased positive regulation of apoptotic process, in Melanocytes, Cell Line, Tumor (PMID 25205294)
- GYY 4137 results in decreased positive regulation of cell population proliferation, in Melanocytes, Cell Line, Tumor (PMID 25205294)
- GYY 4137 results in decreased positive regulation of ERK1 and ERK2 cascade, in Melanocytes, Cell Line, Tumor (PMID 25205294)
- GYY 4137 results in increased positive regulation of hydrogen sulfide biosynthetic process, in Thyroid Gland, Cell Line, Tumor (PMID 33751676)
- [GYY 4137 results in increased abundance of Hydrogen Sulfide] inhibits the reaction [[Hydrogen Peroxide affects reactive oxygen species metabolic process] which results in increased abundance of Reactive Oxygen Species], in Endothelial Cells, Cell Line (PMID 26422756)
- SIRT3 protein affects the reaction [[GYY 4137 results in increased abundance of Hydrogen Sulfide] inhibits the reaction [[Hydrogen Peroxide affects reactive oxygen species metabolic process] which results in increased abundance of Reactive Oxygen Species]], in Endothelial Cells, Cell Line (PMID 26422756)
- [GYY 4137 results in increased abundance of Hydrogen Sulfide] inhibits the reaction [Hydrogen Peroxide affects regulation of mitochondrial membrane potential], in Endothelial Cells, Cell Line, Mitochondria (PMID 26422756)
- [GYY 4137 results in increased abundance of Hydrogen Sulfide] inhibits the reaction [Hydrogen Peroxide results in decreased superoxide dismutase activity], in Endothelial Cells, Cell Line (PMID 26422756)
